Pathway figure: Pathogenesis of vitiligo
Paper: Recent Advances in Vitiligo Treatment. Ye Qiu, et al. Immunotargets Ther. 2026;15(NA). PMC13044860, F1
Possible Homo sapiens genes, matched automatically to the figure's text: JAK2, JAK1, CXCR3, CXCL9, CXCL10, TYK2, JAK3

Caption: Pathogenesis of vitiligo. The schematic illustrates the core autoimmune mechanisms driving melanocyte destruction. Key processes include: CD8⁺ T cell activation following antigen presentation by cDC1; cytotoxic killing of melanocytes and IFN-γ secretion; JAK-STAT pathway activation by IFN-γ in melanocytes, inducing chemokine (CXCL9/10) production and recruiting additional T cells; and persistence of Trm cells maintained by IL-15 signaling via JAK-STAT, enabling disease recurrence
